Candidate Homo sapiens genes, from OCR of the figure and alias matching: SIRT1, NLRP3, TNF, HADHB

Caption: Antagomir of miR-31-5p can activate AMPK/SIRT1-dependent signaling to inhibit NLRP3 inflammasome in macrophages and promote the transformation of M1-type macrophages to M2-type macrophages to improve inflammatory response in colitis.
Paper: Antagomir of miR-31-5p modulates macrophage polarization via the AMPK/SIRT1/NLRP3 signaling pathway to protect against DSS-induced colitis in mice. Yuyi Yuan, et al. Aging (Albany NY). 2024 Mar 31;16(6):5336-5353. PMC11006482, F9
Pathway figure: Antagomir of miR-31-5p modulates macrophage polarization via the AMPK/SIRT1/NLRP3 signaling pathway to protect against DSS-induced colitis in mice
